Reaction: Gamma glutamyl diaminopropane (MNXM1093023) + ADP (MNXM40333) + phosphate (MNXM9) = propane-1,3-diamine (MNXM350) + ATP (MNXM3) + L-glutamate (MNXM741173)
Not balanced or not checked.

The same reaction in each source database:
- BiGG: ADP C10H12N5O10P2 + H+ + Phosphate + Gamma glutamyl diaminopropane = ATP C10H12N5O13P3 + L-Glutamate + 1 3 Diaminopropane C3H12N2

Names: Gamma glutamyl diaminopropane synthase

Source identifiers: BiGG GGDAPS
MetaNetX MNXR157563
